RHEA:50080: taurodeoxycholate(in) + ATP + H2O = taurodeoxycholate(out) + ADP + phosphate + H(+)

Left side:
- taurodeoxycholate (inside): CHEBI:36261; formula C26H44NO6S, charge -1; SMILES C[C@H](CCC(=O)NCCS(=O)(=O)[O-])[C@H]1CC[C@H]2[C@@H]3CC[C@@H]4C[C@H](O)CC[C@]4(C)[C@H]3C[C@H](O)[C@]12C
- ATP [ATP(4−)]: CHEBI:30616; formula C10H12N5O13P3, charge -4; SMILES Nc1ncnc2c1ncn2[C@@H]1O[C@H](COP(=O)([O-])OP(=O)([O-])OP(=O)([O-])[O-])[C@@H](O)[C@H]1O
- H2O [water]: CHEBI:15377; formula H2O, charge 0; SMILES O
Right side:
- taurodeoxycholate (outside): CHEBI:36261; formula C26H44NO6S, charge -1; SMILES C[C@H](CCC(=O)NCCS(=O)(=O)[O-])[C@H]1CC[C@H]2[C@@H]3CC[C@@H]4C[C@H](O)CC[C@]4(C)[C@H]3C[C@H](O)[C@]12C
- ADP [ADP(3−)]: CHEBI:456216; formula C10H12N5O10P2, charge -3; SMILES Nc1ncnc2c1ncn2[C@@H]1O[C@H](COP(=O)([O-])OP(=O)([O-])[O-])[C@@H](O)[C@H]1O
- phosphate [hydrogenphosphate]: CHEBI:43474; formula HO4P, charge -2; SMILES O=P([O-])([O-])O
- H(+) [hydron]: CHEBI:15378; formula H, charge 1; SMILES [H+]
Reaction SMILES (left to right): [H][C@]12CC[C@]3([H])[C@]([H])(C[C@H](O)[C@@]4(C)[C@@]3([H])CC[C@]4([H])[C@H](C)CCC(=O)NCCS(=O)(=O)[O-])[C@@]1(C)CC[C@@H](O)C2.NC1=NC=NC2=C1N=CN2[C@@H]1O[C@H](COP(=O)([O-])OP(=O)([O-])OP(=O)([O-])[O-])[C@@H](O)[C@H]1O.[H]O[H]>>[H][C@]12CC[C@]3([H])[C@]([H])(C[C@H](O)[C@@]4(C)[C@@]3([H])CC[C@]4([H])[C@H](C)CCC(=O)NCCS(=O)(=O)[O-])[C@@]1(C)CC[C@@H](O)C2.NC1=NC=NC2=C1N=CN2[C@@H]1O[C@H](COP(=O)([O-])OP(=O)([O-])[O-])[C@@H](O)[C@H]1O.O=P([O-])([O-])O.[H+]
Status: approved, transport across a membrane, chemically balanced.

Enzymes curated in Swiss-Prot (5 proteins, 5 organisms):
- Homo sapiens (Human): ABCB11, Bile salt export pump (O95342; physiological direction left-to-right; experimental; PMID:16332456)
- Rattus norvegicus (Rat): Abcb11, Bile salt export pump (O70127; physiological direction left-to-right; experimental; PMID:16332456)
- Canis lupus familiaris (Dog) (Canis familiaris): Abcb11e, Bile salt export pump (B8K1W2; physiological direction left-to-right; by similarity)
- Mus musculus (Mouse): Abcb11, Bile salt export pump (Q9QY30; by similarity)
- Oryctolagus cuniculus (Rabbit): ABCB11, Bile salt export pump (Q9N0V3; physiological direction left-to-right; by similarity)

Literature: PMID:16332456
